Compound: Aniflorine
KEGG compound C10635

## Properties
- Formula: C20H21N3O3
- Exact mass: 351.1583
- Mol weight: 351.40

## Classification
- Phytochemical compounds > Alkaloids > Alkaloids derived from tryptophan and anthranilic acid > Quinazoline alkaloids

## Cross-references
- CAS: 29048-81-5
- PubChem: 12818
- KNApSAcK: C00002132
- NIKKAJI: J92.914J
